A drug

## Properties
Formula: C25H32N2O2
Exact mass: 392.2464
Mol weight: 392.53

## Efficacy
Analgesic

## Class
Analgesic
DG01984  Opioid analgesics

This drug is Dextromoramide (BAN).
KEGG drug D07287

## Classification
Anatomical Therapeutic Chemical (ATC) classification > N NERVOUS SYSTEM > N02 ANALGESICS > N02A OPIOIDS > N02AC Diphenylpropylamine derivatives > N02AC01 Dextromoramide
Drug groups > Analgesic > DG01984  Opioid analgesics > DG00817  Dextromoramide

## Comment
Diphenylpropylamine derivative
ATC code: N02AC01
Chemical structure group: DG00817

## Cross-references
CAS: 357-56-2
PubChem: 51091624
LigandBox: D07287
NIKKAJI: J64.157J
